Phenytoin, phenobarbital and caffeine and sodium benzoate
KEGG drug D03844
Also called: Hydantol F (TN)

[Properties]
- Component: Phenytoin, Phenobarbital, Caffeine and sodium benzoate

[Efficacy]
- Antiepileptic

[Metabolism]
- Enzyme: CYP2C9, CYP2C19, CYP2B6, CYP3A

[Class]
- Metabolizing enzyme substrate
- DG02919  CYP2B6 substrate
- DG01642  CYP2C9 substrate
- DG01639  CYP2C19 substrate
- DG01633  CYP3A/CYP3A4 substrate

[Classification]
- Anatomical Therapeutic Chemical (ATC) classification > N NERVOUS SYSTEM > N03 ANTIEPILEPTICS > N03A ANTIEPILEPTICS > N03AB Hydantoin derivatives > N03AB52 Phenytoin, combinations
- Drug groups > Metabolizing enzyme substrate > DG02919  CYP2B6 substrate
- Drug groups > Metabolizing enzyme substrate > DG01642  CYP2C9 substrate
- Drug groups > Metabolizing enzyme substrate > DG01639  CYP2C19 substrate
- Drug groups > Metabolizing enzyme substrate > DG01633  CYP3A/CYP3A4 substrate
- Drug metabolizing enzymes and transporters [br08309.html] > Drug metabolizing enzymes

[Comment]
- ATC code: N03AB52

[Cross-references]
- PubChem: 17397930
